Curated chemical-gene interactions, Comparative Toxicogenomics Database
Organism: Mytilus galloprovincialis

The compound results in increased activity of protein:
- CAT (PMID 27626137)

Effects on cell and tissue processes:
- the compound results in increased glutathione derivative biosynthetic process, in Hepatopancreas, Cells, Cultured (PMID 27626137)
- the compound results in increased positive regulation of glycolytic process through fructose-6-phosphate, in Hepatopancreas, Cells, Cultured (PMID 27626137)
- the compound results in decreased positive regulation of mitochondrial membrane potential, in Hepatopancreas, Cells, Cultured (PMID 27626137)
- 2-(2-amino-3-methoxyphenyl)-4H-1-benzopyran-4-one inhibits the reaction [the compound results in increased positive regulation of sequestering of triglyceride], in Hepatopancreas, Cells, Cultured (PMID 27626137)
- the compound results in increased positive regulation of sequestering of triglyceride, in Hepatopancreas, Cells, Cultured (PMID 27626137)
- Wortmannin inhibits the reaction [the compound results in increased positive regulation of sequestering of triglyceride], in Hepatopancreas, Cells, Cultured (PMID 27626137)
- the compound results in decreased positive regulation of triglyceride transport, in Hepatopancreas, Cells, Cultured (PMID 27626137)
- [the compound results in decreased positive regulation of triglyceride transport] which results in decreased secretion of Triglycerides, in Hepatopancreas, Cells, Cultured (PMID 27626137)

Compound: perfluorooctane sulfonic acid (MeSH C076994)
